MNXR196161: reaction in the MetaNetX namespace

Reaction: L-homocysteine = hydrogen sulfide + 2-aminobut-2-enoate + H(+)
Mass and charge balanced.
Compounds:
- L-homocysteine (MNXM123; chebi:58199), C4H9NO2S, charge 0, SMILES [NH3+][C@@H](CCS)C(=O)[O-]
- hydrogen sulfide (MNXM1366460; chebi:29919), HS, charge -1, SMILES [H][S-]
- 2-aminobut-2-enoate (MNXM1368150; chebi:48306), C4H7NO2, charge 0, SMILES CC=C([NH3+])C(=O)[O-]
- H(+) (MNXM1; mnx:PROTON), H, charge 1, SMILES [H+]

The same reaction in each source database:
- Rhea 43012: L-homocysteine = 2-aminobut-2-enoate + hydrogen sulfide + H(+)
